Reaction: benzoate,NADPH:oxygen oxidoreductase (2-hydroxylating)
KEGG reaction R08838

Equation
Benzoate + NADPH + Oxygen <=> Salicylate + NADP+ + H2O

Compounds
- H2O (C00001, H2O)
- NADPH (C00005, C21H30N7O17P3)
- NADP+ (C00006, C21H29N7O17P3)
- Oxygen (C00007, O2)
- Benzoate (C00180, C7H6O2)
- Salicylate (C00805, C7H6O3)

Substrate-product pairs
- NADPH / NADP+ (RC00001)
- Benzoate / Salicylate (RC00046)

Pathways
- Biosynthesis of various alkaloids (map00996)
- Biosynthesis of secondary metabolites (map01110)

Enzymes
- (EC 1.14.13.-)

Comment
- benzoic acid 2-hydroxylase (BA2H)

References
- Leon J et al. Benzoic acid 2-hydroxylase, a soluble oxygenase from tobacco, catalyzes salicylic acid biosynthesis. Proc Natl Acad Sci U S A 92:10413-7 (1995) PMID:7479795
